RB1: innate immunity interactions
Curated in InnateDB. Organism: Homo sapiens.

- BCL2 physically interacts with RB1 (physical interaction; BCL2 dna). chromatin immunoprecipitation assays, epithelial cell, breast adenocarcinoma cell line, PMID 12391156; cross-linking study, PMID 12391156
- CEBPB interacts with RB1 (physical association; RB1 dna). coimmunoprecipitation, myeloblast, promyelocytic leukemia cell line, PMID 18628207; affinity chromatography technology, PMID 8552662; affinity chromatography technology, PMID 18628207
- Complex of 8 interactors (physical association). anti tag coimmunoprecipitation, epithelial cell, embryonic kidney cell line, PMID 21903422
- E2F1 interacts with RB1 (physical association). anti tag coimmunoprecipitation, PMID 16374512; anti bait coimmunoprecipitation, PMID 17380128; anti tag coimmunoprecipitation, PMID 17380128; coimmunoprecipitation, monocyte, histiocytic lymphoma cell, PMID 15485920; affinity chromatography technology, PMID 18216119; affinity chromatography technology, PMID 15670817; affinity chromatography technology, PMID 11839806; affinity chromatography technology, PMID 15485920; affinity chromatography technology, PMID 16766265; affinity chromatography technology, PMID 12963846; anti bait coimmunoprecipitation, fibroblast, lung fibroblast cell line, PMID 20839231; affinity chromatography technology, PMID 8230483; affinity chromatography technology, PMID 12397079; affinity chromatography technology, PMID 11470869; pull down, PMID 16374512; affinity chromatography technology, PMID 19477924; affinity chromatography technology, PMID 20871633; affinity chromatography technology, PMID 15485814; affinity chromatography technology, PMID 17380128; affinity chromatography technology, PMID 22768064; affinity chromatography technology, PMID 8657117; affinity chromatography technology, PMID 9553123; affinity chromatography technology, PMID 22078878; affinity chromatography technology, PMID 15837424; affinity chromatography technology, PMID 10499802; affinity chromatography technology, PMID 12947005; affinity chromatography technology, PMID 18391203; affinity chromatography technology, PMID 12096339; affinity chromatography technology, PMID 9632788; affinity chromatography technology, PMID 19249677; affinity chromatography technology, PMID 16374512; affinity chromatography technology, PMID 10393912; affinity chromatography technology, PMID 8626527; affinity chromatography technology, PMID 9315635; affinity chromatography technology, PMID 10207050; affinity chromatography technology, PMID 7958924; affinity chromatography technology, PMID 19058874
- E2F1 physically interacts with RB1 (physical interaction). pull down, PMID 11713253; coimmunoprecipitation, lymphoblast, Burkitt lymphoma cell line, PMID 10523633; x-ray crystallography, PMID 12598654; coimmunoprecipitation, PMID 8657117; affinity chromatography technology, PMID 9468140; comigration in non denaturing gel electrophoresis, PMID 7739537; affinity chromatography technology, PMID 8255752; two hybrid, PMID 8816798; pull down, PMID 8230483; two hybrid, PMID 9422723; pull down, PMID 7739537; pull down, PMID 8896460; two hybrid, PMID 10869426; phage display, PMID 1638634; affinity chromatography technology, PMID 9632788; two hybrid, PMID 8816797; coimmunoprecipitation, PMID 15619620; affinity chromatography technology, PMID 8346196; affinity chromatography technology, PMID 15837424; two hybrid, PMID 15949438; two hybrid, PMID 11090181; pull down, PMID 8346196; pull down, PMID 16249186; pull down, PMID 16374512; pull down, PMID 9632788; pull down, PMID 9315635; pull down, PMID 12598654; pull down, PMID 8255752; pull down, PMID 9400991; pull down, PMID 7828850; anti bait coimmunoprecipitation, PMID 23472054
- EP300 interacts with RB1 (physical association; RB1 dna). chromatin immunoprecipitation assays, T cell, T-lymphocyte cell line, PMID 15286281
- EPO interacts with RB1 (physical association; EPO dna). chromatin immunoprecipitation assays, epithelial cell, liver cancer cell, PMID 15674338
- EPO interacts with RB1 (physical association; RB1 dna, EPO dna). chromatin immunoprecipitation assays, epithelial cell, liver cancer cell, PMID 15674338
- FOXM1 interacts with RB1 (physical association). anti bait coimmunoprecipitation, epithelial cell, osteosarcoma cell line, PMID 15024056; affinity chromatography technology, PMID 15024056
- HDAC1 interacts with RB1 (physical association). pull down, PMID 10228159; coimmunoprecipitation, monocyte, histiocytic lymphoma cell, PMID 15485920; gst pull down, PMID 15485920; affinity chromatography technology, PMID 10734134; pull down, PMID 15003538; pull down, PMID 9468140; pull down, PMID 9988677; pull down, PMID 9468139; pull down, PMID 11684023; pull down, PMID 9724731; pull down, PMID 10615135; coimmunoprecipitation, PMID 11447271
- HDAC1 interacts with RB1 (physical association). pull down, PMID 10228159; experimental interaction detection, PMID 9468139; affinity chromatography technology, PMID 9468140; affinity chromatography technology, PMID 9724731; coimmunoprecipitation, PMID 10779361; affinity chromatography technology, PMID 15485920; affinity chromatography technology, PMID 11583987; affinity chromatography technology, PMID 11839806; affinity chromatography technology, PMID 11158299; affinity chromatography technology, PMID 12473678; affinity chromatography technology, PMID 16766265; affinity chromatography technology, PMID 19081374; affinity chromatography technology, PMID 10779361; affinity chromatography technology, PMID 10778858; affinity chromatography technology, PMID 9468139; affinity chromatography technology, PMID 15044952; affinity chromatography technology, PMID 17827154; affinity chromatography technology, PMID 10958676; affinity chromatography technology, PMID 12466959; affinity chromatography technology, PMID 9491888; affinity chromatography technology, PMID 10490602; anti bait coimmunoprecipitation, T cell, T-lymphocyte cell line, PMID 9468139; affinity chromatography technology, PMID 10499802; affinity chromatography technology, PMID 21900881; pull down, PMID 17341466; affinity chromatography technology, PMID 23752268; anti bait coimmunoprecipitation, PMID 22615382
- PPARG interacts with RB1 (physical association; PPARG dna). chromatin immunoprecipitation assay, epithelial cell, epidermis, PMID 20971808
- RAF1 physically interacts with RB1 (physical interaction). gst pull down, PMID 10523633; gst pull down, PMID 15485920; coimmunoprecipitation, monocyte, histiocytic lymphoma cell, PMID 15485920; in-gel kinase assay, PMID 15485920; enzymatic study, PMID 15485920; pull down, PMID 15485920; pull down, PMID 10523633; pull down, PMID 9819434; two hybrid, PMID 9819434; affinity chromatography technology, PMID 9819434
- RAF1 physically interacts with RB1 (physical interaction; RAF1 as enzyme, RB1 as enzyme target). gst pull down, PMID 10523633; gst pull down, PMID 15485920; coimmunoprecipitation, monocyte, histiocytic lymphoma cell, PMID 15485920; in-gel kinase assay, PMID 15485920; enzymatic study, PMID 15485920; pull down, PMID 15485920; pull down, PMID 10523633; pull down, PMID 9819434; two hybrid, PMID 9819434; affinity chromatography technology, PMID 9819434
- RB1 interacts with BECN1 (physical association; BECN1 dna). chromatin immunoprecipitation assay, epithelial cell, cervical cancer cell line, PMID 11564866
- RB1 interacts with CEBPD (physical association). anti tag coimmunoprecipitation, epithelial cell, epidermis, PMID 20971808; coimmunoprecipitation, lymphocyte, chronic myeloid leukemia cell line, PMID 15674331; affinity chromatography technology, PMID 15674331
- RB1 interacts with DDIT3 (physical association). chromatin immunoprecipitation assay, epithelial cell, epidermis, PMID 20971808
- RB1 interacts with E2F1 (phosphorylation). coimmunoprecipitation, monocyte, histiocytic lymphoma cell, PMID 15485920
- RB1 interacts with EZH2 (physical association; EZH2 dna). chromatin immunoprecipitation assay, fibroblast, dermis, PMID 25255445
- RB1 interacts with PA2G4 (transcriptional regulation; PA2G4 dna). chromatin immunoprecipitation assay, keratinocyte, PMID 21085677
- RB1 interacts with RECQL4 (physical association; RECQL4 dna). chromatin immunoprecipitation assay, epithelial cell, cervical cancer cell line, PMID 21045146
- RB1 interacts with SNX19 (physical association; SNX19 dna). chromatin immunoprecipitation assay, epithelial cell, cervical cancer cell line, PMID 11564866
- RB1 interacts with SUZ12 (physical association; SUZ12 dna). chromatin immunoprecipitation assay, epithelial cell, cervical cancer cell line, PMID 11564866
- RB1 interacts with VEGFA (physical association; RB1 dna, VEGFA dna). chromatin immunoprecipitation assays, epithelial cell, liver cancer cell, PMID 15674338
- RB1 interacts with VEGFA (physical association; VEGFA dna). chromatin immunoprecipitation assays, epithelial cell, liver cancer cell, PMID 15674338
- RB1 physically interacts with BRAF (physical interaction). gst pull down, PMID 15485920
- RB1 physically interacts with CBX5 (physical interaction). coimmunoprecipitation, monocyte, histiocytic lymphoma cell, PMID 15485920
- RB1 physically interacts with CDH1 (physical interaction; CDH1 dna). chromatin immunoprecipitation assays, epithelial cell, breast adenocarcinoma cell line, PMID 12391156
- RB1 physically interacts with PHB (physical interaction). coimmunoprecipitation, monocyte, histiocytic lymphoma cell, PMID 10523633; gst pull down, PMID 15485920; pull down, PMID 10376528
- RB1CC1 interacts with RB1 (transcriptional regulation; RB1 dna). chromatin immunoprecipitation assay, epithelial cell, cervical cancer cell line, PMID 19437535
- SMARCA4 physically interacts with RB1 (physical interaction). coimmunoprecipitation, monocyte, histiocytic lymphoma cell, PMID 15485920; two hybrid, PMID 12434308